D-Amino acid metabolism in Corynebacterium striatum
Subsystem of iCstrKCNa01FB23 (BioModels MODEL2304270005), a genome-scale metabolic model of Corynebacterium striatum. It holds 6 reactions and 7 genes.

- L-Alanine ⇌ D-Alanine in the cytosol. Alanine racemase (EC 5.1.1.1), encoded by WP_086892045.
- 2 D-Alanine + ATP ⇌ ADP + D-Alanyl-D-alanine + H+ + Phosphate in the cytosol. D-alanine-D-alanine ligase (reversible) (EC 6.3.2.4), encoded by WP_086891064 or WP_086891480.
- LL-2,6-Diaminoheptanedioate ⇌ Meso-2,6-Diaminoheptanedioate in the cytosol. Diaminopimelate epimerase (EC 5.1.1.7), encoded by WP_086891211.
- Meso-2,6-Diaminoheptanedioate + H+ → CO2 + L-Lysine in the cytosol. Diaminopimelate decarboxylase (EC 4.1.1.20), encoded by WP_086891584.
- D-Glutamate ⇌ L-Glutamate in the cytosol. Glutamate racemase (EC 5.1.1.3), encoded by WP_086890800.
- ATP + D-Glutamate + UDP-N-acetylmuramoyl-L-alanine → ADP + H+ + Phosphate + UDP-N-acetylmuramoyl-L-alanyl-D-glutamate in the cytosol. UDP-N-acetylmuramoyl-L-alanyl-D-glutamate synthetase (EC 6.3.2.9), encoded by WP_086891060.